Organism: Citrifermentans bemidjiense (strain ATCC BAA-1014 / DSM 16622 / JCM 12645 / Bem) (Geobacter bemidjiensis)

Sub-pathway: chorismate from D-erythrose 4-phosphate and phosphoenolpyruvate
Step 2 of 7: 3-dehydroquinate synthase, gene aroB (Gbem_1556), UniProt B5E8I9, EC 4.2.3.4
  7-phospho-2-dehydro-3-deoxy-D-arabino-heptonate = 3-dehydroquinate + phosphate [RHEA:21968]
  Cofactors: Co(2+), Zn(2+), NAD(+)
  Location: Cytoplasm
  Function: Catalyzes the conversion of 3-deoxy-D-arabino-heptulosonate 7-phosphate (DAHP) to dehydroquinate (DHQ).
  Evidence for the pathway: by sequence model
Step 4 of 7: Shikimate dehydrogenase (NADP(+)), gene aroE (Gbem_2596), UniProt B5EH68, EC 1.1.1.25
  shikimate + NADP(+) = 3-dehydroshikimate + NADPH + H(+) [RHEA:17737]
  Function: Involved in the biosynthesis of the chorismate, which leads to the biosynthesis of aromatic amino acids. Catalyzes the reversible NADPH linked reduction of 3-dehydroshikimate (DHSA) to yield shikimate (SA).
  Evidence for the pathway: by sequence model
Step 6 of 7: 3-phosphoshikimate 1-carboxyvinyltransferase, gene aroA (Gbem_3258), UniProt B5E9T1, EC 2.5.1.19
  3-phosphoshikimate + phosphoenolpyruvate => 5-O-(1-carboxyvinyl)-3-phosphoshikimate + phosphate [RHEA:21256]
  Location: Cytoplasm
  Function: Catalyzes the transfer of the enolpyruvyl moiety of phosphoenolpyruvate (PEP) to the 5-hydroxyl of shikimate-3-phosphate (S3P) to produce enolpyruvyl shikimate-3-phosphate and inorganic phosphate.
  Evidence for the pathway: by sequence model

Pathway: chorismate biosynthesis (metabolic intermediate biosynthesis) in Citrifermentans bemidjiense (strain ATCC BAA-1014 / DSM 16622 / JCM 12645 / Bem) (Geobacter bemidjiensis).
